kauralexin biosynthesis

Source: MetaCyc pathway diagram

Identifier: PWY-6887

Processes:
1. GGPP => (-)-ent-copalyl diphosphate
   catalysed by: ent-copalyl diphosphate synthase; ent-kaurene synthase; CPS [chloroplast]
2. (-)-ent-copalyl diphosphate => ent-kaurene + diphosphate
   catalysed by: AtKS [chloroplast]; ent-kaurene synthase B
3. H+ + NADPH + O2 + ent-kaurene => H2O + kauralexin A1 + NADP+
4. kauralexin A1 + O2 => H2O + kauralexin A3
5. kauralexin A3 + O2 + NADPH => H2O + kauralexin A2 + NADP+
6. (-)-ent-copalyl diphosphate => ent-isokaurene + diphosphate
   catalysed by: ent-isokaurene synthase
7. ent-isokaurene + NADPH + H+ + O2 => kauralexin B1 + NADP+ + H2O
8. O2 + kauralexin B1 => kauralexin B3 + H2O
9. NADPH + kauralexin B3 + O2 => kauralexin B2 + H2O + NADP+
